EBF4 (Homo sapiens): relations recorded in Comparative Toxicogenomics Database
Gene-to-gene relations here were derived automatically, often by joining two papers through a shared chemical. They need not mean that one gene acts on the other.

EBF4 has its expression controlled by TGFB1 [PMID 30165855].
EBF4 is affected by 17beta-estradiol [PMID 30165855]; 2,3,7,8-tetrachlorodibenzodioxine [PMID 21570461, 22298810]; N(alpha)-methyl-L-tryptophan [PMID 31054353]; Resveratrol [PMID 23557933]; acrylamide [PMID 32763439]; all-trans-retinoic acid [PMID 33167477]; benzo[a]pyrene [PMID 27901495]; bisphenol A [PMID 27685785]; cisplatin [PMID 27392435]; niclosamide [PMID 36318118]; valproic acid [PMID 29154799].